Automatic matches of the figure's words to Homo sapiens gene names (unchecked): MFAP1, WDTC1, GPR162

Caption: Model of the PdhR regulon. The whole set of regulatory targets of PdhR obtained in this study are aligned along the E. coli metabolism pathway. The PdhR targets include the genes involved in carbon source catabolism from PDH down to respiratory electron transport, lactate degradation, TCA cycle and β-oxidation of fatty acid degradation. The genes repressed by PdhR are shown in blue while the genes activated by PdhR are shown in red. The PdhR regulon members, ppsA, pykF, lldP, lldD, fumD, fadE, fadI and fadJ, were identified in this study.
Paper: Expanded roles of pyruvate-sensing PdhR in transcription regulation of the Escherichia coli K-12 genome: fatty acid catabolism and cell motility. Takumi Anzai, et al. Microb Genom. 2020 Oct;6(10):mgen000442. PMC7660256, F9
Pathway figure: The PdhR regulon
